# The Phospholipase A (PlaA)/Accesory Protein (PlaS) (PlaAS) Family (TC 8.A.232)

Transporter Classification Database family. Class 8: Accessory Factors Involved in Transport; subclass 8.A: Auxiliary transport proteins. 1 transport systems.

8.A.232.1.1  The PlaS-regulated PlaA phospholipase of 321 aas with possibly 4 or 5 TMSs, with one at the N-terminus, one at residues 50 - 70, and two or three closely together at residues 180 - 240. This enzyme is activated by an accessory protein, PlaS of 257 aas with one N-terminal TMS, possibly with an additional TMS near the C-terminus. See the family description for details (Li et al. 2023). PlaS may be a distant member of TC family 8.A.28.
Example: PlaA/PlaS of Serratia marcescens
Substrates: phospholipid
Proteins: I6WNP1 - Phospholipase A1 protein - Serratia marcescens; I6XKY5 - Phospholipase-associated protein PlaS - Serratia marcescens - 1 TMS